EC 3.1.1.32: phospholipase A1 (BRENDA) (part 6 of 7)
Reaction: phosphatidylcholine + H2O = 2-acylglycerophosphocholine + a carboxylate

Subunits:
- amino acid sequence comparison; Dolichovespula maculata [Aoki 2007]
- isozyme tertiary structure analysis, amino acid sequence comparison; Homo sapiens [Aoki 2007]
- isozyme tertiary structure analysis, amino acid sequence comparison, overview; Cavia porcellus [Aoki 2007]
- isozyme tertiary structure analysis, overview; Drosophila melanogaster, Mus musculus [Aoki 2007]
- partial amino acid sequence; Polistes dominula [Moawad 2005]
- three-dimensional structure determination and anaylsis, PLA1 shows an alpha/beta fold common to lipases, structure comparison and molecular modeling, overview; Polybia paulista [Santos 2007]
- x * 14000, at least six subunits of the native enzyme can be cross-linked, SDS-PAGE; Mesocricetus auratus [Cao 1987]
- x * 19000, SDS-PAGE; Rattus norvegicus [Uyama 2009]
- x * 29000, SDS-PAGE; Escherichia coli [Scandella 1971]
- x * 32000, lysosomal enzyme, SDS-PAGE; Rattus norvegicus [Waite 1981]
- x * 33442-33474, isozymes, mass spectrometry; Vespa affinis [Sukprasert 2013]
- x * 33502, calculated; Polistes dominula [Moawad 2005]
- x * 3372000, calculated from sequence, both isoforms VesT1.01a and VesT1.01b; Vespa tropica [Rungsa 2018]
- x * 33961, PLA1, mass spectrometry; Polybia paulista [Santos 2007]
- x * 34000, SDS-PAGE; Rattus norvegicus, Vespa tropica [Hostetler 1986, Hostetler 1991, Rungsa 2018]
- x * 36000, SDS-PAGE; Vespula vulgaris [Borodina 2011]
- x * 37000, recombinant enzyme, SDS-PAGE; Vespula vulgaris [Seismann 2010]
- x * 38000, SDS-PAGE; Trypanosoma cruzi [Belaunzaran 2013]
- x * 40000, SDS-PAGE; Trichoderma atroviride [Beig-Mohammadi 2018]
- x * 52991, deduced from nucleotide sequence; Homo sapiens [Hiramatsu 2003]
- x * 55000, SDS-PAGE, immunoblot; Homo sapiens [Hiramatsu 2003]
- x * 75000, enzyme from plasmalemma, SDS-PAGE; Rattus norvegicus [Waite 1981]
- x * 90000, SDS-PAGE, immunoblot; Homo sapiens [Nakajima 2002]
- dimer (2 * 27000, SDS-PAGE, OMPLA is only active in the dimeric state); Escherichia coli [Kingma 2002]
- dimer (2 * 31000, OMPLA is only active as a dimer); Escherichia coli [Kingma 2002]
- monomer (1 * 27199, mature protein, seuence calculation, 1 * 28000, recombinant extracellular enzyme, SDS-PAGE); Streptomyces albidoflavus [Sugimori 2012]
- monomer (1 * 38000, SDS-PAGE); Trypanosoma cruzi [Wainszelbaum 2001]
- monomer (1* 67000, SDS-PAGE); Katsuwonus pelamis [Hirano 2000]
- tetramer (4 * 110000, SDS-PAGE); Bos taurus [Higgs 1996]

Molecular weight:
- 110000 Da (4 * 110000, SDS-PAGE); Bos taurus [Higgs 1996]
- 137000 Da (Triton X-100 micelle-bound PLA1, gel filtration); Trypanosoma brucei [Richmond 2007]
- 14000 Da (x * 14000, at least six subunits of the native enzyme can be cross-linked, SDS-PAGE); Mesocricetus auratus [Cao 1987]
- 140000 Da (gel filtration); Mesocricetus auratus [Cao 1987]
- 155000 Da (gel filtration); Manduca sexta [Nieder 1983]
- 19000 Da (x * 19000, SDS-PAGE); Rattus norvegicus [Uyama 2009]
- 230000 Da (gel filtration); Bos taurus [Ueda 1993b]
- 26800 Da (gel filtration); Corticium centrifugum [Uehara 1979]
- 27000 Da (2 * 27000, SDS-PAGE, OMPLA is only active in the dimeric state); Escherichia coli [Kingma 2002]
- 27199 Da (1 * 27199, mature protein, seuence calculation, 1 * 28000, recombinant extracellular enzyme, SDS-PAGE); Streptomyces albidoflavus [Sugimori 2012]
- 28000 Da (DLS analysis); Streptomyces albidoflavus [Sugimori 2012]
- 29000 Da (x * 29000, SDS-PAGE); Escherichia coli [Scandella 1971]
- 29700 Da (soluble free enzyme, gel filtration); Trypanosoma brucei [Richmond 2007]
- 30000 Da (gel filtration); Rattus norvegicus [Hostetler 1986]
- 31000 Da (2 * 31000, OMPLA is only active as a dimer); Escherichia coli [Kingma 2002]
- 32000 Da (SDS-PAGE); Vespa basalis [Chou 2008]
- 32000 Da (x * 32000, lysosomal enzyme, SDS-PAGE); Rattus norvegicus [Waite 1981]
- 33502 Da (x * 33502, calculated); Polistes dominula [Moawad 2005]
- 33800 Da (calculated from amino acid sequence); Serratia sp. xJF1 [Fu 2008]
- 33961 Da (x * 33961, PLA1, mass spectrometry); Polybia paulista [Santos 2007]
- 34000 Da (x * 34000, SDS-PAGE); Rattus norvegicus [Hostetler 1986, Hostetler 1991]
- 35000 Da (SDS-PAGE); Serratia sp. xJF1 [Fu 2008]
- 36000 Da (x * 36000, SDS-PAGE); Vespula vulgaris [Borodina 2011]
- 365000 Da (gel filtration); Bos taurus [Pete 1994]
- 37000 Da (phospholipase A1 Ia, gel filtration); Cavia porcellus [Fauvel 1981]
- 37000 Da (x * 37000, recombinant enzyme, SDS-PAGE); Vespula vulgaris [Seismann 2010]
- 38000 Da (1 * 38000, SDS-PAGE); Trypanosoma cruzi [Wainszelbaum 2001]
- 38000 Da (x * 38000, SDS-PAGE); Trypanosoma cruzi [Belaunzaran 2013]
- 40000 Da (gel filtration); Trypanosoma cruzi [Wainszelbaum 2001]
- 42000 Da (phospholipase A1 Ib, gel filtration); Cavia porcellus [Fauvel 1981]
- 440000 Da (gel filtration); Bos taurus [Higgs 1996]
- 45000 Da (gel filtration); Rattus norvegicus [Nalbone 1986]
- 45100 Da (calculated from amino acid sequence); Capsicum annuum [Seo 2008]
- 52991 Da (x * 52991, deduced from nucleotide sequence); Homo sapiens [Hiramatsu 2003]
- 55000 Da (x * 55000, SDS-PAGE, immunoblot); Homo sapiens [Hiramatsu 2003]
- 60000 Da (sucrose density gradient sedimentation); Escherichia coli [Scandella 1971]
- 71500 Da (matrix-assisted laser desorption/ionizazion time-of-flight mass spectrometry); Katsuwonus pelamis [Hirano 2000]
- 75000 Da (x * 75000, enzyme from plasmalemma, SDS-PAGE); Rattus norvegicus [Waite 1981]
- 90000 Da (x * 90000, SDS-PAGE, immunoblot); Homo sapiens [Nakajima 2002]

pH optimum:
- 3.2-4; Rattus norvegicus [Hostetler 1982]
- 3.6-3.8; Rattus norvegicus [Hostetler 1986]
- 3.7 (hydrolysis of cardiolipin); Mycolicibacterium phlei [Nishijima 1974]
- 4 (lysosomal enzyme); Rattus norvegicus [Waite 1981]
- 4-4.5; Corticium centrifugum [Uehara 1979]
- 4-5; Mus musculus, Trypanosoma cruzi [Flesch 1985, Wainszelbaum 2001]
- 4.5 (hydrolysis of phosphatidylglycerol); Mycolicibacterium phlei [Nishijima 1974]
- 4.7 (assay at); Trypanosoma cruzi [Belaunzaran 2013]
- 5 (assay at); Thermomyces lanuginosus [Goni 2018]
- 6; Trichomonas vaginalis, Trichoderma atroviride [Vargas-Villarreal 2005, Beig-Mohammadi 2018]
- 6-6.5; Arabidopsis thaliana [Noiriel 2004]
- 6-7; Katsuwonus pelamis [Hiratsuka 2008]
- 6.4; Rattus norvegicus [Woelk 1974]
- 6.5-7 (hydrolysis of phosphatidylcholine); Katsuwonus pelamis [Hirano 1997]
- 6.5-7 (substrate phosphatidylcholine); Katsuwonus pelamis [Hirano 2000]
- 6.8; Rattus norvegicus [Woelk 1973]
- 7 (assay at); Trypanosoma brucei [Richmond 2007]
- 7 (hydrolysis of 1-palmitoyl-2-arachidonoyl-glycero-3-phosphoethanolamine, in absence of Mg2+); Bos taurus [Pete 1995]
- 7.2; Streptomyces albidoflavus [Sugimori 2012]
- 7.5 (assay at); Homo sapiens [Bolen 2011]
- 7.5-8.5 (hydrolysis of 1-palmitoyl-2-arachidonoyl-glycero-3-phosphoethanolamine, in presence of Mg2+); Bos taurus [Pete 1995]
- 7.6 (phosphatidylglycerol); Manduca sexta [Nieder 1983]
- 7.9 (assay at); Polybia paulista [Santos 2007]
- 7.9 (phosphatidylethanolamine); Manduca sexta [Nieder 1983]
- 8; Rattus norvegicus, Sus scrofa, Giardia intestinalis [Ueda 1993a, Miyazawa 2003, Vargas-Villarreal 2007]
- 8 (assay at); Fusarium venenatum, Sus scrofa [Lilbaek 2007, Aloulou 2014]
- 8-9 (enzyme from plasmalemma); Rattus norvegicus [Waite 1981]
- 8.4; Escherichia coli [Scandella 1971]
- 8.5-9; Ureaplasma urealyticum [deSilva 1999]
- 8.5-9.5; Bos taurus [Higgs 1996]
- 8.8; Bos taurus [Pete 1994]
- 9; Prevotella melaninogenica, Cavia porcellus, Mesocricetus auratus, Serratia sp. xJF1 [Bulkacz 1981, Badiani 1995, Cao 1987, Fu 2008]
- 9-9.5 (hydrolysis of diolein); Cavia porcellus [Fauvel 1984b]

pH range:
- 2.6-5.2 (pH 2.6: 83% of maximal activity, pH 4.5: 50% of maximal activity, pH 5.2: 10% of maximal activity); Rattus norvegicus [Hostetler 1986]
- 2.7-4.8 (pH 2.7: 40-60% of maximal activity, pH 4.8: 20-40% of maximal activity); Rattus norvegicus [Hostetler 1982]
- 3-5 (50% of maximal activity at pH 3.0 and at pH 5.0, lysosomal enzyme); Rattus norvegicus [Waite 1981]
- 3-7 (approx. 50% of maximal activity at pH 3.0, approx. 20% of maximal activity at pH 6.0); Trypanosoma cruzi [Wainszelbaum 2001]
- 3.5-4.5 (pH 3.5: about 30% of maximal activity, pH 4.5: about 25% of maximal activity); Mus musculus [Flesch 1985]
- 4-11 (activity range, profile overview); Streptomyces albidoflavus [Sugimori 2012]
- 5-10 (activity range); Giardia intestinalis [Vargas-Villarreal 2007]
- 5.2-8.4 (pH 5.2: 10% of maximal activity, pH 6.5: about 50% of maximal activity, pH 8.4: optimum); Escherichia coli [Scandella 1971]
- 6-8 (about 25% of maximal activity at pH 6.0 and at pH 8.0); Katsuwonus pelamis [Hirano 1997]
- 6.2-9.5 (approx. 6% of maximal activity at pH 6.2, approx. 23% of maximal activity at pH 9.5); Sus scrofa [Miyazawa 2003]
- 7.8-9.3 (pH 7.8: about 55% of maximal activity, pH 9.3: 90% of maximal activity); Bos taurus [Pete 1994]
- 8-10 (pH 8.0: about 50% of maximal activity, pH 10.0: about 45% of maximal activity); Cavia porcellus [Badiani 1995]

Temperature optimum:
- 20-30 °C; Katsuwonus pelamis [Hirano 1997, Hirano 2000, Hiratsuka 2008]
- 22 °C (assay at); Trypanosoma brucei [Richmond 2007]
- 31 °C; Manduca sexta [Nieder 1983]
- 35 °C (recombinant enzyme); Serratia sp. xJF1 [Fu 2008]
- 36.5 °C (assay at); Giardia intestinalis [Vargas-Villarreal 2007]
- 37 °C (assay at); Polybia paulista, Homo sapiens, Sus scrofa, Trypanosoma cruzi [Santos 2007, Bolen 2011, Aloulou 2014, Belaunzaran 2013]
- 40 °C (assay at); Fusarium venenatum [Lilbaek 2007]
- 50 °C; Prevotella melaninogenica, Streptomyces albidoflavus [Bulkacz 1981, Sugimori 2012]
- 50 °C (assay at); Thermomyces lanuginosus [Goni 2018]
- 55 °C (assay at); Fusarium oxysporum, Thermomyces lanuginosus [Kim 2007]
- 55 °C (immobilized enzyme); Fusarium oxysporum, Thermomyces lanuginosus [Zhao 2014]
- 60 °C; Trichoderma atroviride [Beig-Mohammadi 2018]
- 60-65 °C; Arabidopsis thaliana [Noiriel 2004]

Temperature range:
- temperature profile; Fusarium oxysporum, Thermomyces lanuginosus [Kim 2007]
- 20-70 °C (activity range, profile overview); Streptomyces albidoflavus [Sugimori 2012]
- 27-60 °C (27°C: about 25% of maximal activity, 60°C: about 55% of maximal activity, strain 576. About 35% of maximal activity at 27°C and at 60°C, strain 579); Prevotella melaninogenica [Bulkacz 1981]
- 35-65 °C (activity range, immobilized enzyme); Fusarium oxysporum, Thermomyces lanuginosus [Zhao 2014]
- 4 °C (50% of maximal activity); Katsuwonus pelamis [Hirano 2000]
- 4-40 °C (4°C: about 50% of maximal activity, 40°C: 35% of maximal activity); Katsuwonus pelamis [Hirano 1997]

pI:
- 10 (isozyme Ves a 1.01, sequence calculation); Vespa affinis [Sukprasert 2013]
- 6.1 (calculated from amino acid sequence); Capsicum annuum [Seo 2008]
- 8.8 (both isoforms VesT1.01a and VesT1.01b); Vespa tropica [Rungsa 2018]
- 8.85 (isozme Ves a 1.04, sequence calculation); Vespa affinis [Sukprasert 2013]
- 9.58 (isozyme Ves a 1.02, sequence calculation); Vespa affinis [Sukprasert 2013]
- 9.96 (isozyme Ves a 1.03, sequence calculation); Vespa affinis [Sukprasert 2013]

pH stability:
- 5-7 (35°C, 3 h); Trichoderma atroviride [Beig-Mohammadi 2018]
- 5.5-10 (the enzyme is stable between pH 6 and 10 at the indicated pH range when incubated at 35°C for 3 h, but the enzyme loses about 50% of its activity at pHs below 5.5); Serratia sp. xJF1 [Fu 2008]
- 5.6-9 (recombinant enzyme, stable at); Streptomyces albidoflavus [Sugimori 2012]
- 6-8 (stable); Corticium centrifugum [Uehara 1979]
- 7.2-9 (native enzyme, stable at); Streptomyces albidoflavus [Sugimori 2012]

Thermal stability:
- approximately half of the activity remains at 0°C; Katsuwonus pelamis [Hiratsuka 2008]
- 10-55 °C (the enzyme loses most of its activity at 55°C but retains about 70% of its maximum activity at 10°C, heat treatment at 60°C for 10 min results in an 86% decrease in enzyme activity); Serratia sp. xJF1 [Fu 2008]
- 100 °C (5 min, more than 60% of the activity is recovered); Tetrahymena thermophila [Guberman 1999]
- 100 °C (5 min, the isozymes show still some activity); Vespa affinis [Sukprasert 2013]
- 30 °C (stable up to); Corticium centrifugum [Uehara 1979]
- 37 °C (2 h, 20% loss of activity); Rattus norvegicus [Nalbone 1986]
- 37 °C (5 d, less than 50% loss of activity); Tetrahymena thermophila [Guberman 1999]
- 37 °C (75% loss of activity after 1 h, only little loss of activity in the presence of sn-1-alkyl-2-oleoyl or lysophosphatidic acid containing membranes); Bos taurus [Lin 2000]
- 40 °C (native and recombinant enzymes, stable at); Streptomyces albidoflavus [Sugimori 2012]
- 45 °C (pH 7.0, rapid loss of activity); Corticium centrifugum [Uehara 1979]
- 50 °C (about 50% loss of activity after 2 min); Bos taurus [Van den Bosch 1974]
- 55 °C (stable up to); Prevotella melaninogenica [Bulkacz 1981]
- 60 °C (15 min, stable); Tetrahymena thermophila [Guberman 1999]
- 60 °C (5 min, more than 90% loss of activity); Bos taurus [Pete 1994]
- 70 °C (5 min, 50% loss of activity); Rattus norvegicus [Nalbone 1986]
- 70 °C (loss of 50% activity after 20 min); Serratia sp. [Song 2000]

Stability:
- freezing and thawing results in 98% loss of activity of the soluble enzyme and 3% loss of activity of the membrane-bound enzyme; Tetrahymena pyriformis [Arai 1986]
- membrane lipids increase stability; Bos taurus [Lin 2000]
- stable in 3% SDS; Escherichia coli [Scandella 1971]
- treatment with trypsin results in 35% loss of activity of the soluble enzyme and 67% loss of activity of the membrane-bound enzyme; Tetrahymena pyriformis [Arai 1986]

Storage:
- -20°C, 50 mM Hepes, 5 mM EDTA, pH 7.4, stable for 48 h, 25% loss of activity after 1 week; Mesocricetus auratus [Cao 1987]
- -20°C, indefinitely stable; Bos taurus [Pete 1994]
- -20°C, stable for at least 1 year; Mycolicibacterium phlei [Nishijima 1974]
- -20°C, Tris-HCl buffer, pH 9.0, complete loss of activity after 1 month; Cavia porcellus [Fauvel 1984a]
- -70°C, 50% glycerol, stable for 1 year; Rattus norvegicus [Hostetler 1991]
- 4°C, stable for at least 2 months; Bos taurus [Pete 1994]

Organic solvents:
- acetonitril (50%, approx. 90% loss of activity after 10 h); Serratia sp. [Song 2000]
- butyl acetate (50%, approx. 80% loss of activity after 10 h); Serratia sp. [Song 2000]
- dimethyl sulfoxide (50%, almost complete loss of activity after 10 h, approx. 90 min half-life); Serratia sp. [Song 2000]
- hexane (50%, approx. 85% loss of activity after 10 h); Serratia sp. [Song 2000]
- N,N-dimethylformamide (50%, almost complete loss of activity after 10 h); Serratia sp. [Song 2000]
- octane (50%, approx. 82% loss of activity after 10 h); Serratia sp. [Song 2000]
- toluene (50%, approx. 80% loss of activity after 10 h); Serratia sp. [Song 2000]

Crystal structure:
- homology modeling of structure; Vespa tropica [Rungsa 2018]
- N156A mutant OMPLA is crystallized by hanging drop vapor-diffusion, drops consisting of 0.003 ml of protein solution and 0.002 ml reservoir solution are suspended over a 1 ml reservoir containing 27% 2-methyl-2,4-pentanediol, 0.4-1 mM CaCl2 and 100 mM Bis-Tris buffer, pH 6.0-6.3, the initial protein solution contained 10 mg/ml N156A OMPLA, 10 mM KCl, 1% 1-O-n-octyl-beta-D-glucopyranoside and 0.2 mM Tris-HCl at pH 6.6, crystals diffract to 2.5-3 A; Escherichia coli [Snijder 2001]
- purified recombinant enzyme, hanging drop vapour diffusion method, by equilibrating a mixture containing 0.001 ml of 1.0 mg/ml protein solution containing 20 mM Tris-HCl, pH 9.0, and 20 mM NaCl, and 0.001 ml of reservoir solution containing 1.8 M ammonium sulfate, 3% PEG monomethyl ether 2000, and 0.1 M HEPES, pH 7.5, a few days, X-ray diffraction structure determination and analysis at 1.75 A resolution, molecular replacement; Streptomyces albidoflavus [Murayama 2013]
- sitting drop vapour diffusion method, at 4°C, in 0.1 M Tris-HCl pH 8.0, using PEG 4000 as precipitant; Vespa basalis [Chou 2008]

Cloning:
- 4 isozymes Ves a 1.01-1.04, DNA and amino acid sequence determination and analysis, sequence comparisons and phylogenetic analysis, isozyme peptide mapping and sequence comparisons; Vespa affinis [Sukprasert 2013]
- cDNA encoding C-terminally FLAG-tagged H-Rev107. Subcloned into the HindIII and EcoRI sites of pcDNA3.1 (+). Expression vector harboring H-Rev107 cDNA introduced into COS-7 cells; Mus musculus, Homo sapiens [Uyama 2009]
- cloning of cDNA, transient expression in 293 T cells; Homo sapiens [Nakajima 2002]
- DNA and amino acid equence determination and analysis, recombinant expression of His-tagged enzyme in Escherichia coli strain BL21 (DE3) pLysS, the enzyme is mainly localized in inclusion bodies; Trypanosoma cruzi [Belaunzaran 2013]
- DNA and amino acid sequence analysis; Rattus norvegicus [Aoki 2007]
- DNA and amino acid sequence analysis of isozymes, isozyme genetic structures, location of isozyme PS-PLA1 or PLA1A encoding gene on chromosome 3q13.2-q13.3, phylogenetic analysis of isozymes, overview; Homo sapiens [Aoki 2007]
- DNA and amino acid sequence analysis of isozymes, location of isozyme PS-PLA1 or PLA1A encoding gene on chromosome 16; Mus musculus [Aoki 2007]
- expressed in Arabidopsis thaliana; Capsicum annuum [Seo 2008]
- expressed in CHO cells; Homo sapiens [Keller 2008]
- expressed in HEK-293 cells; Homo sapiens [Qiu 2009]
- expressed in Pichia pastoris; Serratia sp. xJF1 [Fu 2008]
- expression HeLa, CHO-K1 and Sf9 cells; Homo sapiens [Hiramatsu 2003]
- expression in Escherichia coli; Serratia sp., Escherichia coli, Arabidopsis thaliana, Brucella melitensis bv. 1, Saccharomyces cerevisiae [Song 1999, Song 2000, Song 2002, Kingma 2002, Ishiguro 2001, Kerrinnes 2015, Urafuji 2016]
- expression in Escherichia coli and cell free system; Serratia sp. MK1 [Lim 2016]
- expression in Saccharomyces cerevisiae and Aspergillus oryzae; Aspergillus oryzae [Shiba 2001]
- expression in Sf9 insect cells; Homo sapiens [Sonoda 2002]
- expression of FLAG-tagged wild-type and mutant enzymes in HeLa cells and in siRNA-treated knockout mutant HeLa cells. Upon overexpression of wild-type enzyme, the tubular structures become fragmented, expression of the mutant S537A has no effect; Homo sapiens [Baba 2014]
- expression of IPLA-1 in HEK-293 cells; Caenorhabditis elegans [Imae 2010]
- expression of N156A mutant; Escherichia coli [Snijder 2001]
- expression of wild-type and PCR evolved phospholipase A1 variants in Escherichia coli; Serratia sp. [Song 2000]
- expression vector harboring H-Rev107 with a FLAG tag at the N terminus. Expression vector harboring H-Rev107 cDNA introduced into COS-7 cells; Rattus norvegicus [Uyama 2009]
- expresssion of His-tagged wild-type and mutant enzymes in Escherichia coli strain C41[DE3]; Rickettsia prowazekii [Housley 2011]
- gene CG8552, expression of a 31-kb genomic enzyme fragment modified to carry a V5 epitope at the N-terminus, i.e. V5-N-PAPLA1, the recombinant protein is transiently expressed and fully functional in the Drosophila S2 cell line and rescues all the phenotype of a null mutant; Drosophila melanogaster [Kunduri 2014]
- gene pla, DNA and amino acid sequence determination and analysis, expression and extracellular production of the recombinant enzyme in Streptomyces lividans from expression vector pUC702/pla; Streptomyces albidoflavus [Sugimori 2012]
- genes Vesv1 and Vesv5, subcloning in Escherichia coli strain Dh5alpha, recombinant expression of His-tagged Vesv5 and Vesv1 wild-type and His-tagged Vesv1 mutant enzymes in Pichia pastoris strains X33 and KM71H as secreted proteins, method optimization, overview; Vespula vulgaris [Borodina 2011]

References:
[Fauvel 1984a] Fauvel, J.; Chap, H.; Roques, V.; Douste-Blazy, L. Substrate specificity of two cationic lipases with high phospholipase A1 activity purified from guinea pig pancreas. II. Studies on glycerophospholipids (1984), Biochim. Biophys. Acta, 792, 72-78.
[Fauvel 1981] Fauvel, J.; Bonnefis, M.J.; Sarda, L.; Chap, H.; Thouvenot, J.P.; Douste-Blazy, L. Purification of two lipases with high phospholipase A1 activity from guinea-pig pancreas (1981), Biochim. Biophys. Acta, 663, 446-456.
[Hostetler 1986] Hostetler, K.Y.; Gardner, M.F.; Giordano, J.R. Purification of lysosomal phospholipase A and demonstration of proteins that inhibit phospholipase A in a lysosomal fraction from rat kidney cortex (1986), Biochemistry, 25, 6456-6461.
[Nalbone 1986] Nalbone, G.; Hostetler, K.Y.; Leonardi, J.; Trotz, M.; Lafont, H. Partial characterization of rat heart cytosolic phospholipase A1 and demonstration of essential sulfhydryl groups (1986), Biochim. Biophys. Acta, 877, 88-95.
[Arai 1986] Arai, H.; Inoue, K.; Nishikawa, K.; Banno, Y.; Nozawa, Y.; Nojima, S. Properties of acid phospholipases in lysosome and extracellular medium of Tetrahymena pyriformis (1986), J. Biochem., 99, 125-133.
[Flesch 1985] Flesch, I.; Schmidt, B.; Ferber, E. Acylchain specificity and kinetic properties of phospholipase A1 and A2 of bone marrow-derived macrophages (1985), Z. Naturforsch. C, 40, 356-363.
[Nieder 1983] Nieder, M.; Law, J.H. A phospholipase A1 from the hemolymph of the tobacco hornworm, Manduca sexta (1983), J. Biol. Chem., 258, 4304-4310.
[Hostetler 1982] Hostetler, K.Y.; Yazaki, P.J.; van den Bosch, H. Purification of lysosomal phospholipase A. Evidence for multiple isoenzymes in rat liver (1982), J. Biol. Chem., 257, 13367-13373.
[Ueda 1993a] Ueda, H.; Kabayshi, T.; Kishimoto, M.; Tsutsumi, T.; Okuyama, H. A possible pathway of phosphoinositide metabolism through EDTA-insensitive phospholipase A1 followed by lysophosphoinositide-specific phospholipase C in rat brain (1993), J. Neurochem., 61, 1874-1881.
[Waite 1981] Waite, M.; Rao, R.H.; Griffin, H.; Franson, R.; Miller, C.; Sisson, P.; Frye, J. Phospholipases A1 from lysosomes and plasma membranes of rat liver (1981), Methods Enzymol., 71, 674-689.
[Bulkacz 1981] Bulkacz, J.; Erbland, J.F.; MacGregor, J. Phospholipase A activity in supernatants from cultures of Bacteroides melaninogenicus (1981), Biochim. Biophys. Acta, 664, 148-155.
[Uehara 1979] Uehara, S.; Hasegawa, K.; Iwai, K. Purification and properties of phospholipase A1 produced by Corticium centrifugum (1979), Agric. Biol. Chem., 43, 517-525.
[Woelk 1974] Woelk, H.; Peiler-Ichikawa, K.; Binaglia, L.; Goracci, G.; Porcellati, G. Distribution and properties of phospholipases A1 and A2 in synaptosomes and subsynaptosomal fractions of rat brain (1974), Hoppe-Seyler's Z. Physiol. Chem., 355, 1535-1542.
[Nishijima 1974] Nishijima, M.; Akamatsu, Y.; Nojima, S. Purification and properties of a membrane-bound phospholipase A1 from Mycobacterium phlei (1974), J. Biol. Chem., 249, 5658-5667.
[Van den Bosch 1974] Van den Bosch, H.; Aarsman, A.J.; Van Deenen, L.L.M. Isolation and properties of a phospholipase A1 activity from beef pancreas (1974), Biochim. Biophys. Acta, 348, 197-209.
[Woelk 1973] Woelk, H.; Porcellati, G. Subcellular distribution and kinetic properties of rat brain phospholipases A1 and A2 (1973), Hoppe-Seyler's Z. Physiol. Chem., 354, 90-100.
[Scandella 1971] Scandella, C.J.; Kornberg, A. A membrane-bound phospholipase A1 purified from Escherichia coli (1971), Biochemistry, 10, 4447-4456.
[Badiani 1995] Badiani, K.; Arthur, G. Evidence for receptor and G-protein regulation of a phosphatidylethanolamine-hydrolysing phospholipase A1 in guinea-pig heart microsomes: stimulation of phospholipase A1 activity by DL-isoprenaline and guanine nucleotides (1995), Biochem. J., 312, 805-809.
[Hostetler 1991] Hostetler, K.Y.; Gardner, M.F. Purification of rat kidney lysosomal phospholipase A1 (1991), Methods Enzymol., 197, 325-330.
[deSilva 1999] deSilva, N.S.; Quinn, P.A. Characterization of phospholipase A1, A2, C activity in Ureaplasma urealyticum membranes (1999), Mol. Cell. Biochem., 201, 159-167.
[Ueda 1993b] Ueda, H.; Kobayashi, T.; Kishimoto, M.; Tsusumi, T.; Watanabe, S.; Okuyama, H. The presence of Ca2+-independent phospholipase A1 highly specific for phosphatidylinositol in bovine brain (1993), Biochem. Biophys. Res. Commun., 195, 1272-1279.
[Higgs 1996] Higgs, H.N.; Glomset, J.A. Purification and properties of a phosphatidic acid-preferring phospholipase A1 from bovine testis (1996), J. Biol. Chem., 271, 10874-10883.
[Pete 1995] Pete, M.J.; Exton, J.H. Phospholipid interactions affect substrate hydrolysis by bovine brain phospholipase A1 (1995), Biochim. Biophys. Acta, 1256, 367-373.
[Guberman 1999] Guberman, A.; Hartmann, M.; Tiedtke, A.; Florin-Christensen, J.; Florin-Christensien, M. A method for the preparation of Tetrahymena thermophila phospholipase A1 suitable for large-scale production (1999), J. Appl. Microbiol., 86, 226-230.
[Song 1999] Song, J.K.; Kim, M.K.; Rhee, J.S. Cloning and expression of the gene encoding phospholipase A1 from Serratia sp. MK1 in Escherichia coli (1999), J. Biotechnol., 72, 103-114.
[Pete 1994] Pete, M.J.; Ross, A.H.; Exton, J.H. Purification and properties of phospholipase A1 from bovine brain (1994), J. Biol. Chem., 269, 19494-19500.
[Hirano 1997] Hirano, K.; Tanaka, A.; Yoshizumi, K.; Tanaka, T.; Satouchi, K. Properties of phospholipase A1/transacylase in the white muscle of bonito Euthynnus pelamis (Linnaeus) (1997), J. Biochem., 122, 1160-1166.
[Fauvel 1984b] Fauvel, J.; Chap, H.; Roques, V.; Sarda, L.; Douste-Blazy, L. Substrate specificity of two cationic lipases with high phospholipase A1 activity purified from guinea pig pancreas (1984), Biochim. Biophys. Acta, 792, 65-71.
[Cao 1987] Cao, Y.Z.; Tam, S.W.; Arthur, G.; Chen, H.; Choy, P.C. The purification and characterization of a phospholipase A in hamster heart cytosol for the hydrolysis of phosphatidylcholine (1987), J. Biol. Chem., 262, 16927-16935.
[Song 2000] Song, J.K.; Rhee, J.S. Simultaneous enhancement of thermostability and catalytic activity of phospholipase A1 by evolutionary molecular engineering (2000), Appl. Environ. Microbiol., 66, 890-894.
[Song 2002] Song, J.K.; Chung, B.; Oh, Y.H.; Rhee, J.S. Construction of DNA-shuffled and incrementally truncated libraries by a mutagenic and unidirectional reassembly method: changing from a substrate specificity of phospholipase to that of lipase (2002), Appl. Environ. Microbiol., 68, 6146-6151.
[Wainszelbaum 2001] Wainszelbaum, M.; Isola, E.; Wilkowsky, S.; Cannata, J.J.B.; Florin-Christensen, J.; Florin-Christensen, M. Lysosomal phospholipase A1 in Trypanosoma cruzi: an enzyme with a possible role in the pathogenesis of Chagas' disease (2001), Biochem. J., 355, 765-770.
[Lin 2000] Lin, Q.; Higgs, H.N.; Glomset, J.A. Membrane lipids have multiple effects on interfacial catalysis by a phosphatidic acid-preferring phospholipase A1 from bovine testis (2000), Biochemistry, 39, 9335-9344.
[Hirano 2000] Hirano, K.; Okada, E.; Tanaka, T.; Satouchi, K. Purification and regiospecificity of multiple enzyme activities of phospholipase A1 from bonito muscle (2000), Biochim. Biophys. Acta, 1483, 325-333.
[Kingma 2002] Kingma, R.L.; Snijder, H.J.; Dijkstra, B.W.; Dekker, N.; Egmond, M.R. Functional importance of calcium binding sites in outer membrane phospholipase A (2002), Biochim. Biophys. Acta, 1561, 230-237.
[Miyazawa 2003] Miyazawa, D.; Ikemoto, A.; Fujii, Y.; Okuyama, H. Partial purification and characterization of phosphatidic acid-specific phospholipase A1 in porcine platelet membranes (2003), Biochim. Biophys. Acta, 1631, 17-25.
[Shiba 2001] Shiba, Y.; Ono, C.; Fukui, F.; Watanabe, I.; Serizawa, N.; Gomi, K.; Yoshikawa, H. High-level secretory production of phospholipase A1 by Saccharomyces cerevisiae and Aspergillus oryzae (2001), Biosci. Biotechnol. Biochem., 65, 94-101.
[Nakajima 2002] Nakajima, K.; Sonoda, H.; Mizoguchi, T.; Aoki, J.; Arai, H.; Nagahama, M.; Tagaya, M.; Tani, K. A novel phospholipase A1 with sequence homology to a mammalian Sec23p-interacting protein, p125 (2002), J. Biol. Chem., 277, 11329-11335.
[Sonoda 2002] Sonoda, H.; Aoki, J.; Hiramatsu, T.; Ishida, M.; Bandoh, K.; Nagai, Y.; Taguchi, R.; Inoue, K.; Arai, H. A novel phosphatidic acid-selective phospholipase A1 that produces lysophosphatidic acid (2002), J. Biol. Chem., 277, 34254-34263.
[Hiramatsu 2003] Hiramatsu, T.; Sonoda, H.; Takanezawa, Y.; Morikawa, R.; Ishida, M.; Kasahara, K.; Sanai, Y.; Taguchi, R.; Aoki, J.; Arai, H. Biochemical and molecular characterization of two phosphatidic acid-selective phospholipase A1s, mPA-PLA1alpha and mPA-PLA1beta (2003), J. Biol. Chem., 278, 49438-49447.
[Ishiguro 2001] Ishiguro, S.; Kawai-Oda, A.; Ueda, J.; Nishida, I.; Okada, K. The DEFECTIVE IN ANTHER DEHISCIENCE gene encodes a novel phospholipase A1 catalyzing the initial step of jasmonic acid biosynthesis, which synchronizes pollen maturation, anther dehiscence, and flower opening in Arabidopsis (2001), Plant Cell, 13, 2191-2209.
[Snijder 2001] Snijder, H.J.; Van Eerde, J.H.; Kingma, R.L.; Kalk, K.H.; Dekker, N.; Egmond, M.R.; Dijkstra, B.W. Structural investigations of the active-site mutant Asn156Ala of outer membrane phospholipase A: Function of the Asn-His interaction in the catalytic triad (2001), Protein Sci., 10, 1962-1969.
[Moawad 2005] Moawad, T.I.; Hoffman, D.R.; Zalat, S. Isolation, cloning and characterization of Polistes dominulus venom phospholipase A1 and its isoforms (2005), Acta Biol. Hung., 56, 261-274.
[Noiriel 2004] Noiriel, A.; Benveniste, P.; Banas, A.; Stymne, S.; Bouvier-Nave, P. Expression in yeast of a novel phospholipase A1 cDNA from Arabidopsis thaliana (2004), Eur. J. Biochem., 271, 3752-3764.
[Vargas-Villarreal 2005] Vargas-Villarreal, J.; Mata-Cardenas, B.D.; Palacios-Corona, R.; Gonzalez-Salazar, F.; Cortes-Gutierrez, E.I.; Martinez-Rodriguez, H.G.; Said-Fernandez, S. Trichomonas vaginalis: identification of soluble and membrane-associated phospholipase A1 and A2 activities with direct and indirect hemolytic effects (2005), J. Parasitol., 91, 5-11.
[Richmond 2007] Richmond, G.S.; Smith, T.K. The role and characterization of phospholipase A1 in mediating lysophosphatidylcholine synthesis in Trypanosoma brucei (2007), Biochem. J., 405, 319-329.
[Aoki 2007] Aoki, J.; Inoue, A.; Makide, K.; Saiki, N.; Arai, H. Structure and function of extracellular phospholipase A1 belonging to the pancreatic lipase gene family (2007), Biochimie, 89, 197-204.
[Kim 2007] Kim, I.; Garcia, H.S.; Hill, C.G. Phospholipase A1-catalyzed synthesis of phospholipids enriched in n-3 polyunsaturated fatty acid residues (2007), Enzyme Microb. Technol., 40, 1130-1135.
[Lilbaek 2007] Lilbaek, H.M.; Fatum, T.M.; Ipsen, R.; Soerensen, N.K. Modification of milk and whey surface properties by enzymatic hydrolysis of milk phospholipids (2007), J. Agric. Food Chem., 55, 2970-2978.
[Vargas-Villarreal 2007] Vargas-Villarreal, J.; Escobedo-Guajardo, B.L.; Mata-Cardenas, B.D.; Palacios-Corona, R.; Cortes-Gutierrez, E.; Morales-Vallarta, M.; Sampayo-Reyes, A.; Said-Fernandez, S. Activity of intracellular phospholipase A1 and A2 in Giardia lamblia (2007), J. Parasitol., 93, 979-984.
[Santos 2007] Santos, L.D.; Santos, K.S.; de Souza, B.M.; Arcuri, H.A.; Cunha-Neto, E.; Castro, F.M.; Kalil, J.E.; Palma, M.S. Purification, sequencing and structural characterization of the phospholipase A1 from the venom of the social wasp Polybia paulista (Hymenoptera, Vespidae) (2007), Toxicon, 50, 923-937.
[Chou 2008] Chou, C.C.; Hou, M.H. Crystallization and preliminary X-ray diffraction analysis of phospholipase A1 isolated from hornet (Vespa basalis) venom (2008), Acta Crystallogr. Sect. F, 64, 1118-1120.
[Qiu 2009] Qiu, G.; Hill, J.S. Endothelial lipase promotes apolipoprotein AI-mediated cholesterol efflux in THP-1 macrophages (2009), Arterioscler. Thromb. Vasc. Biol., 29, 84-91.
[Fu 2008] Fu, J.; Huang, H.; Meng, K.; Yuan, T.; Yao, B.; Shi, Y.; Ouyang, P. A novel cold-adapted phospholipase A1 from Serratia sp. xjF1: Gene cloning, expression and characterization (2008), Enzyme Microb. Technol., 42, 187-194.
[Hiratsuka 2008] Hiratsuka, S.; Kitagawa, T.; Yamagishi, K.; Wada, S. Phospholipase A1 activity of crude enzyme extracted from the ovaries of skipjack tuna (2008), Fish. Sci., 74, 146-152.
[Keller 2008] Keller, P.M.; Rust, T.; Murphy, D.J.; Matico, R.; Trill, J.J.; Krawiec, J.A.; Jurewicz, A.; Jaye, M.; Harpel, M.; Thrall, S.; Schwartz, B. A high-throughput screen for endothelial lipase using HDL as substrate (2008), J. Biomol. Screen., 13, 468-475.
[Seo 2008] Seo, Y.S.; Kim, E.Y.; Mang, H.G.; Kim, W.T. Heterologous expression, and biochemical and cellular characterization of CaPLA1 encoding a hot pepper phospholipase A1 homolog (2008), Plant J., 53, 895-908.
[Seismann 2010] Seismann, H.; Blank, S.; Cifuentes, L.; Braren, I.; Bredehorst, R.; Grunwald, T.; Ollert, M.; Spillner, E. Recombinant phospholipase A1 (Ves v 1) from yellow jacket venom for improved diagnosis of hymenoptera venom hypersensitivity (2010), Clin. Mol. Allergy, 8, 7-7.
[Uyama 2009] Uyama, T.; Morishita, J.; Jin, X.H.; Okamoto, Y.; Tsuboi, K.; Ueda, N. The tumor suppressor gene H-Rev107 functions as a novel Ca2+-independent cytosolic phospholipase A1/2 of the thiol hydrolase type (2009), J. Lipid Res., 50, 685-693.
[Housley 2011] Housley, N.A.; Winkler, H.H.; Audia, J.P. The Rickettsia prowazekii ExoU homologue possesses phospholipase A1 (PLA1), PLA2, and Lyso-PLA2 activities and can function in the absence of any eukaryotic cofactors in vitro (2011), J. Bacteriol., 193, 4634-4642.
[Bolen 2011] Bolen, A.L.; Naren, A.P.; Yarlagadda, S.; Beranova-Giorgianni, S.; Chen, L.; Norman, D.; Baker, D.L.; Rowland, M.M.; Best, M.D.; Sano, T.; Tsukahara, T.; Liliom, K.; Igarashi, Y.; Tigyi, G. The phospholipase A1 activity of lysophospholipase A-I links platelet activation to LPA production during blood coagulation (2011), J. Lipid Res., 52, 958-970.
[Imae 2010] Imae, R.; Inoue, T.; Kimura, M.; Kanamori, T.; Tomioka, N.H.; Kage-Nakadai, E.; Mitani, S.; Arai, H. Intracellular phospholipase A1 and acyltransferase, which are involved in Caenorhabditis elegans stem cell divisions, determine the sn-1 fatty acyl chain of phosphatidylinositol (2010), Mol. Biol. Cell, 21, 3114-3124.
[Borodina 2011] Borodina, I.; Jensen, B.M.; Wagner, T.; Hachem, M.A.; S?ndergaard, I.; Poulsen, L.K. Expression of enzymatically inactive wasp venom phospholipase A1 in Pichia pastoris (2011), PLoS ONE, 6, e21267.
[Aloulou 2014] Aloulou, A.; Frikha, F.; Noiriel, A.; Bou Ali, M.; Abousalham, A. Kinetic and structural characterization of triacylglycerol lipases possessing phospholipase A1 activity (2014), Biochim. Biophys. Acta, 1841, 581-587.
[Sugimori 2012] Sugimori, D.; Kano, K.; Matsumoto, Y. Purification, characterization, molecular cloning and extracellular production of a phospholipase A1 from Streptomyces albidoflavus NA297 (2012), FEBS open bio, 2, 318-327.
[Zhao 2014] Zhao, T.; No, d.a..S.; Kim, B.H.; Garcia, H.S.; Kim, Y.; Kim, I.H. Immobilized phospholipase A1-catalyzed modification of phosphatidylcholine with n-3 polyunsaturated fatty acid (2014), Food Chem., 157, 132-140.
[Baba 2014] Baba, T.; Kashiwagi, Y.; Arimitsu, N.; Kogure, T.; Edo, A.; Maruyama, T.; Nakao, K.; Nakanishi, H.; Kinoshita, M.; Frohman, M.A.; Yamamoto, A.; Tani, K. Phosphatidic acid (PA)-preferring phospholipase A1 regulates mitochondrial dynamics (2014), J. Biol. Chem., 289, 11497-11511.
[Kunduri 2014] Kunduri, G.; Yuan, C.; Parthibane, V.; Nyswaner, K.; Kanwar, R.; Nagashima, K.; Britt, S.; Mehta, N.; Kotu, V.; Porterfield, M.; Tiemeyer, M.; Dolph, P.; Acharya, U.; Acharya, J. Phosphatidic acid phospholipase A1 mediates ER-Golgi transit of a family of G protein-coupled receptors (2014), J. Cell Biol., 206, 79-96.
[Murayama 2013] Murayama, K.; Kano, K.; Matsumoto, Y.; Sugimori, D. Crystal structure of phospholipase A1 from Streptomyces albidoflavus NA297 (2013), J. Struct. Biol., 182, 192-196.
[Belaunzaran 2013] Belaunzaran, M.L.; Wilkowsky, S.E.; Lammel, E.M.; Gimenez, G.; Bott, E.; Barbieri, M.A.; de Isola, E.L. Phospholipase A1: a novel virulence factor in Trypanosoma cruzi (2013), Mol. Biochem. Parasitol., 187, 77-86.
[Sukprasert 2013] Sukprasert, S.; Rungsa, P.; Uawonggul, N.; Incamnoi, P.; Thammasirirak, S.; Daduang, J.; Daduang, S. Purification and structural characterisation of phospholipase A1 (Vespapase, Ves a 1) from Thai banded tiger wasp (Vespa affinis) venom (2013), Toxicon, 61, 151-164.
[Kerrinnes 2015] Kerrinnes, T.; Young, B.M.; Leon, C.; Roux, C.M.; Tran, L.; Atluri, V.L.; Winter, M.G.; Tsolis, R.M. Phospholipase A1 modulates the cell envelope phospholipid content of Brucella melitensis, contributing to polymyxin resistance and pathogenicity (2015), Antimicrob. Agents Chemother., 59, 6717-6724 .
[Beig-Mohammadi 2018] Beig-Mohammadi, Z.; Hamidi-Esfahani, Z.; Sahari, M.; Khosravi-Darani, K. Purification and characterization of extracellular phospholipase A1 from Trichoderma atroviride sp. ZB-ZH292 (2018), Biocatal. Agricult. Biotechnol., 13, 176-181 .
[Goni 2018] Goni, M.; Pacheco, C.; Constenla, D.; Carelli, A. Solvent-free enzymatic hydrolysis of non-polar lipids in crude sunflower lecithin using phospholipase A1 (Lecitase Ultra) (2018), Biocatal. Biotransform., 36, 341-351 .
[Urafuji 2016] Urafuji, K.; Arioka, M. Yor022c protein is a phospholipase A1 that localizes to themitochondrial matrix (2016), Biochem. Biophys. Res. Commun., 480, 302-308 .
[Lim 2016] Lim, H.; Park, Y.; Jang, Y.; Choi, J.; Oh, J.; Park, J.; Song, J.; Kim, D. Cell-free synthesis of functional phospholipase A1 from Serratia sp. (2016), Biotechnol. Biofuels, 9, 159 .
[Rungsa 2018] Rungsa, P.; Peigneur, S.; Daduang, S.; Tytgat, J. Purification and biochemical characterization of VesT1s, a novel phospholipase A1 isoform isolated from the venom of the greater banded wasp Vespa tropica (2018), Toxicon, 148, 74-84 .